IFNW1 (interferon omega 1)
Homo sapiens, OmniPath curated transcription factor targets

Targets, with the resources that list them (3):
- IRF3 (interferon regulatory factor 3): KEGG
- IRF7 (interferon regulatory factor 7): KEGG
- NFKB1 (nuclear factor kappa B subunit 1): KEGG
